A drug

Properties:
* Formula: C9H14N4O5
* Exact mass: 258.0964
* Mol weight: 258.23

Efficacy:
* Antineoplastic, Platelet aggregation inhibitor

Name of this drug: Acadesine (USAN/INN)
KEGG drug D02742

Classification:
* Anatomical Therapeutic Chemical (ATC) classification > C CARDIOVASCULAR SYSTEM > C01 CARDIAC THERAPY > C01E OTHER CARDIAC PREPARATIONS > C01EB Other cardiac preparations > C01EB13 Acadesine

Comment:
* Same as: C04663
* ATC code: C01EB13

Cross-references:
* CAS: 2627-69-2
* PubChem: 17396905
* LigandBox: D02742
* NIKKAJI: J14.878D
